A KEGG ortholog group

Pathways
  Bacterial chemotaxis (map02030)

Functional classification
  KEGG Orthology (KO) > Brite Hierarchies > Protein families: signaling and cellular processes > Bacterial motility proteins
  Bacterial motility proteins > Flagellar system > Chemotaxis proteins > Two component system proteins

Name of this ortholog: chemotaxis protein CheZ
KEGG ortholog K03414
Symbol: cheZ

Genes in model organisms
  Escherichia coli K-12 MG1655: cheZ
  Pseudomonas aeruginosa PAO1: cheZ

Cross-references
  COG: COG3143

References
  Wolanin PM et al. Mechanism of phosphatase activity in the chemotaxis response regulator CheY. Biochemistry 42:14075-82 (2003) doi:10.1021/bi034883t
  Miller LD et al. Diversity in bacterial chemotactic responses and niche adaptation. Adv Appl Microbiol 66:53-75 (2009) doi:10.1016/S0065-2164(08)00803-4
